Reaction: H(+) + Phosphatidylglycerol (dihexadec-9-enoyl, n-C16:1) + phosphate = Phosphatidylglycerophosphate (dihexadec-9-enoyl, n-C16:1) + H2O
Mass and charge balanced.

The same reaction in each source database:
- BiGG: Phosphatidylglycerol (dihexadec-9-enoyl, n-C16:1) + Phosphate = H2O H2O + Phosphatidylglycerophosphate (dihexadec-9-enoyl, n-C16:1)

Names: Phosphatidylglycerol phosphate phosphatase (n-C16:1); Phosphatidylglycerol phosphate phosphatase (periplasm, n-C16:1); phosphatidylglycerophosphatase
EC numbers: 3.1.3.27 (phosphatidylglycerophosphatase)
Source identifiers: BiGG PGPP161, BiGG PGPP161pp
MetaNetX MNXR145982
